One subsystem of iIS312_Trypomastigote, a genome-scale metabolic model of Trypanosoma cruzi Dm28c: 1 reaction and 1 gene.

1. Histidyl-tRNA synthetase, EC 6.1.1.21
   ATP C10H12N5O13P3 + L-Histidine + TRNA(His) -> AMP C10H12N5O7P + L-Histidyl-tRNA(His) + Diphosphate  (cytosol)
   Genes: TCDM_08465

Subsystem: *Histidine Metabolism